Organism: Homo sapiens

Receptors in cell-cell communication lists:
1. ADRB2 (Beta-2 adrenergic receptor): listed by LRdb, OmniPath ligrecextra
2. ERBB2 (Receptor tyrosine-protein kinase erbB-2): listed by LRdb, OmniPath ligrecextra
3. FGFR2 (Fibroblast growth factor receptor 2): listed by LRdb, OmniPath ligrecextra
4. LDLR (Low-density lipoprotein receptor): listed by LRdb, OmniPath ligrecextra
5. LRP2 (Low-density lipoprotein receptor-related protein 2): listed by LRdb, OmniPath ligrecextra
6. RIPK1 (Receptor-interacting serine/threonine-protein kinase 1): listed by LRdb, OmniPath ligrecextra; PMID 20577214
7. SMAD3 (SMAD family member 3): listed by LRdb, OmniPath ligrecextra
8. TGFBR1 (TGF-beta receptor type-1): listed by LRdb, OmniPath ligrecextra; PMID 15761153
9. TGFBR2 (TGF-beta receptor type-2): listed by LRdb, OmniPath ligrecextra
10. TLR4 (Toll-like receptor 4): listed by LRdb, OmniPath ligrecextra

Ligand: RPS27A
Protein name: Ubiquitin-ribosomal protein eS31 fusion protein